EC 2.7.11.29: low-density-lipoprotein receptor kinase (BRENDA)

Protein:
- Bos taurus [Kishimoto 1987a, Kishimoto 1987b]

Natural substrates and products:
- ATP + low-density lipoprotein receptor -> ?; Bos taurus [Kishimoto 1987a, Kishimoto 1987b]

Substrates and products:
- ATP + casein -> ?; Bos taurus [Kishimoto 1987a]
- ATP + casein -> ? (phosphorylated by catalytic subunit, activator subunit not required); Bos taurus [Kishimoto 1987b]
- ATP + low-density lipoprotein-L-serine -> ADP + low-density lipoprotein O-phospho-L-serine (GTP can replace ATP to some extent); Bos taurus [Kishimoto 1987a]
- ATP + low-density lipoprotein-L-serine -> ADP + low-density lipoprotein O-phospho-L-serine (enzyme is composed of a catalytic and an activator subunit, the specificity for low-density lipoprotein receptor is attributable to the latter); Bos taurus [Kishimoto 1987b]
- ATP + low-density lipoprotein-L-serine -> ADP + low-density lipoprotein O-phospho-L-serine (no substrates are protamine or histamine); Bos taurus [Kishimoto 1987a]
- ATP + low-density lipoprotein-L-serine -> ADP + low-density lipoprotein O-phospho-L-serine (phosphorylates the Ser-833 in the cytoplasmic domain of the low-density lipoprotein receptor); Bos taurus [Kishimoto 1987a]
- ATP + phosvitin -> ?; Bos taurus [Kishimoto 1987a]
- ATP + tubulin -> ?; Bos taurus [Kishimoto 1987b]

Activators (+):
- no activation by polylysine; Bos taurus [Kishimoto 1987a]

Inhibitors (-):
- no inhibition by cAMP, cGMP, Ca2+/calmodulin, Ca2+/phosphatidylserine or N-ethylmaleimide; Bos taurus [Kishimoto 1987a]
- heparin (strong); Bos taurus [Kishimoto 1987a]
- Low-density lipoprotein receptor (above 10 nM, spermine protects); Bos taurus [Kishimoto 1987a]
- polylysine (strong); Bos taurus [Kishimoto 1987a]
- Trypsin (inactivation of activator subunit); Bos taurus [Kishimoto 1987b]

KM:
- 0.000005 mM for Low-density lipoprotein receptor (30°C, pH 7.5); Bos taurus [Kishimoto 1987a]

Specific activity:
- 0.00118 µmol/min/mg (casein as substrate); Bos taurus [Kishimoto 1987b]
- 0.0033 µmol/min/mg; Bos taurus [Kishimoto 1987a]

Localisation:
- cytosol; Bos taurus [Kishimoto 1987a, Kishimoto 1987b]
- soluble; Bos taurus [Kishimoto 1987a, Kishimoto 1987b]

Source tissue:
- adrenal gland (cortex); Bos taurus [Kishimoto 1987a, Kishimoto 1987b]

Subunits:
- dimer; Bos taurus [Kishimoto 1987a]
- dimer (alphabeta, 1 * 35000-50000 + 1 * 120000, SDS-PAGE and gel filtration, a catalytic subunit for phosphorylation and an activator subunit, activator subunit not required); Bos taurus [Kishimoto 1987b]

Molecular weight:
- 120000 Da (alphabeta, 1 * 35000-50000 + 1 * 120000, SDS-PAGE and gel filtration, a catalytic subunit for phosphorylation and an activator subunit, activator subunit not required); Bos taurus [Kishimoto 1987b]
- 155000-170000 Da (gel filtration); Bos taurus [Kishimoto 1987b]

pH optimum:
- 7.5 (assay at); Bos taurus [Kishimoto 1987a, Kishimoto 1987b]

Temperature optimum:
- 30 °C (assay at); Bos taurus [Kishimoto 1987a, Kishimoto 1987b]

Stability:
- high salt concentrations, e.g. 1 mM NaCl, inactivate; Bos taurus [Kishimoto 1987a]

Purification:
- partial; Bos taurus [Kishimoto 1987a]

References:
[Kishimoto 1987a] Kishimoto, A.; Brown, M.S.; Slaughter, C.A.; Goldstein, J.L. Phosphorylation of serine 833 in cytoplasmic domain of low density lipoprotein receptor by a high molecular weight enzyme resembling casein kinase II (1987), J. Biol. Chem., 262, 1344-1351.
[Kishimoto 1987b] Kishimoto, A.; Goldstein, J.L.; Brown, M.S. Purification of catalytic subunit of low density lipoprotein receptor kinase and identification of heat-stable activator protein (1987), J. Biol. Chem., 262, 9367-9373.